Organism: Rattus norvegicus
Source: UbiBrowser, known E3 ligase substrates

Substrates (1):
- Tp53 (tumor protein p53): PMID 32537758

E3 family: DWD
E3 ubiquitin ligase: Cop1 (COP1, E3 ubiquitin ligase)
